# MELK (maternal embryonic leucine zipper kinase)

Organism: Homo sapiens
Source: iPTMnet

Substrates (phosphorylation sites) (10):
- CDC25B (cell division cycle 25B): S321 (HPRD); S307 (HPRD); S280 (HPRD); S169 (neXtProt); S323 (neXtProt); S169 (SIGNOR); S219 (SIGNOR); S169 (UniProt); S323 (UniProt); PMID 12400006, 15908796, 11333986
- EIF4B (eukaryotic translation initiation factor 4B): S406 (RLIMS-P); PMID 27528663
- MAP3K5 (mitogen-activated protein kinase kinase kinase 5): T838 (neXtProt); T838 (UniProt); PMID 18948261, 11920685
- MELK (maternal embryonic leucine zipper kinase): S171 (neXtProt); S253 (neXtProt); S336 (neXtProt); S343 (neXtProt); S356 (neXtProt); S391 (neXtProt); S407 (neXtProt); S431 (neXtProt); S505 (neXtProt); S529 (neXtProt); T167 (neXtProt); T398 (neXtProt); T494 (neXtProt); T539 (neXtProt); T56 (neXtProt); Y163 (neXtProt); S171 (SIGNOR); S356 (SIGNOR); S391 (SIGNOR); S407 (SIGNOR); S431 (SIGNOR); S505 (SIGNOR); S529 (SIGNOR); T167 (SIGNOR); T398 (SIGNOR); T494 (SIGNOR); T539 (SIGNOR); S171 (UniProt); S253 (UniProt); S336 (UniProt); S343 (UniProt); S356 (UniProt); S391 (UniProt); S407 (UniProt); S431 (UniProt); S505 (UniProt); S529 (UniProt); T167 (UniProt); T398 (UniProt); T494 (UniProt); T539 (UniProt); T56 (UniProt); Y163 (UniProt); PMID 16216881, 14976552
- PDPK1 (3-phosphoinositide dependent protein kinase 1): T354 (neXtProt); T354 (UniProt); PMID 22544756
- SMAD2 (SMAD family member 2): S245 (neXtProt); PMID 20659902
- SMAD3 (SMAD family member 3): S204 (neXtProt); PMID 20659902
- SMAD4 (SMAD family member 4): S343 (neXtProt); PMID 20659902
- SMAD7 (SMAD family member 7): T96 (neXtProt); PMID 20659902
- TP53 (tumor protein p53): S15 (neXtProt); PMID 22532570
